# yezD to yetJ operon

Organism: Bacillus subtilis 168
Source: SubtiWiki

Genes in order:
1. yezD (BSU_07190): unknown
2. yetJ (BSU_07200): pH-dependent calcium leak

Repressed by: cymR
